3-Hydroxy-L-1-pyrroline-5-carboxylate (cpd02625) in ModelSEED biochemistry

formula C5H6NO3, charge -1, mass 128.0; SMILES O=C([O-])[C@@H]1C[C@@H](O)C=N1; InChIKey WFOFKRKDDKGRIK-DMTCNVIQSA-M

Synonyms: (2S,4R)-4-hydroxy-3,4-dihydro-2H-pyrrole-2-carboxylate; (3R,5S)-3-hydroxy-1-pyrroline-5-carboxylate; (3R,5S)-1-Pyrroline-3-hydroxy-5-carboxylate; (3R,5S)-1-pyrroline-3-hydroxy-5-carboxylate; L-1-Pyrroline-3-hydroxy-5-carboxylate; L-1-pyrroline-3-hydroxy-5-carboxylate; L-1-pyrroline-3-hydroxy-5-carboxylate(1-); L-1pyrroline-3-hydroxy-5-carboxylate

KEGG C04281; MetaCyc PYRROLINE-HYDROXY-CARBOXYLATE; ChEBI 62612; BiGG 1p3h5c

Formed in:
- trans-4-Hydroxy-L-proline + A <=> 3-Hydroxy-L-1-pyrroline-5-carboxylate + AH2 (rxn06358, EC 1.5.99.8)
- O2 + 2 trans-4-Hydroxy-L-proline => 2 H2O + 2 H+ + 2 3-Hydroxy-L-1-pyrroline-5-carboxylate (rxn19918, EC 1.5.99.-)
- O2 + 2 4-hydroxyproline <=> 2 H2O + 2 H+ + 2 3-Hydroxy-L-1-pyrroline-5-carboxylate (rxn33333, EC 1.5.99.8)
- 3-Hydroxy-L-1-pyrroline-5-carboxylate [inside] <=> 3-Hydroxy-L-1-pyrroline-5-carboxylate [outside] (rxn33379)
- trans-4-Hydroxy-L-proline + NAD-P-OR-NOP <=> 2 H+ + 3-Hydroxy-L-1-pyrroline-5-carboxylate + NADH-P-OR-NOP (rxn45561)
- trans-4-Hydroxy-L-proline + ETR-Quinones <=> H+ + 3-Hydroxy-L-1-pyrroline-5-carboxylate + ETR-Quinols (rxn46807, EC 1.5.5.3)
- trans-4-Hydroxy-L-proline + a_quinone <=> H+ + 3-Hydroxy-L-1-pyrroline-5-carboxylate + a quinol (rxn53325)
- trans-4-Hydroxy-L-proline + Ubidecarenone => H+ + 3-Hydroxy-L-1-pyrroline-5-carboxylate + ubiquinol(10) (rxn53326)
- trans-4-Hydroxy-L-proline [inside] + ETR-Quinones [outside] <=> H+ [inside] + 3-Hydroxy-L-1-pyrroline-5-carboxylate [inside] + ETR-Quinols [outside] (rxn58741)
Consumed in:
- NADH + 2 H+ + 3-Hydroxy-L-1-pyrroline-5-carboxylate => NAD + trans-4-Hydroxy-L-proline (rxn02356, EC 1.5.1.2)
- NADPH + 2 H+ + 3-Hydroxy-L-1-pyrroline-5-carboxylate => NADP + trans-4-Hydroxy-L-proline (rxn02358, EC 1.5.1.2)
- H+ + FADH2 + 3-Hydroxy-L-1-pyrroline-5-carboxylate => FAD + trans-4-Hydroxy-L-proline (rxn02359, EC 1.5.-.-)
- H2O + H+ + 3-Hydroxy-L-1-pyrroline-5-carboxylate <=> L-4-Hydroxyglutamatesemialdehyde (rxn03070)
- 2 H2O + NAD + 3-Hydroxy-L-1-pyrroline-5-carboxylate <=> NADH + H+ + 4-Hydroxy-L-glutamate (rxn03071, EC 1.5.1.12)
- 2 H2O + NADP + 3-Hydroxy-L-1-pyrroline-5-carboxylate <=> NADPH + H+ + 4-Hydroxy-L-glutamate (rxn03072, EC 1.5.1.12)
- 2 H2O + NAD + 3-Hydroxy-L-1-pyrroline-5-carboxylate <=> NADH + H+ + L-erythro-4-Hydroxyglutamate (rxn27940, EC 1.5.1.12)
- H+ + FADH2 + 3-Hydroxy-L-1-pyrroline-5-carboxylate => FAD + 4-hydroxy-L-proline (rxn30702)
- NAD + 3-Hydroxy-L-1-pyrroline-5-carboxylate => NADH + L-erythro-4-Hydroxyglutamate (rxn30703)
- 2 H2O + NAD + 3-Hydroxy-L-1-pyrroline-5-carboxylate => NADH + ADP + L-erythro-4-Hydroxyglutamate (rxn31682, EC 1.5.1.12)
- 2 H2O + NADP + 3-Hydroxy-L-1-pyrroline-5-carboxylate => NADPH + ADP + L-erythro-4-Hydroxyglutamate (rxn31683, EC 1.5.1.12)
- NADH + 2 H+ + 3-Hydroxy-L-1-pyrroline-5-carboxylate <=> NAD + 4-hydroxyproline (rxn31762, EC 1.5.1.2)
- NADPH + 2 H+ + 3-Hydroxy-L-1-pyrroline-5-carboxylate <=> NADP + 4-hydroxyproline (rxn32054, EC 1.5.1.2)
- 2 H2O + NADP + 3-Hydroxy-L-1-pyrroline-5-carboxylate <=> NADPH + H+ + L-erythro-4-Hydroxyglutamate (rxn32266, EC 1.5.1.12)
- 3 H+ + 3-Hydroxy-L-1-pyrroline-5-carboxylate + 2 e- <=> trans-4-Hydroxy-L-proline (rxn45989)
- 3 H+ [inside] + 3-Hydroxy-L-1-pyrroline-5-carboxylate [inside] + 2 e- [outside] <=> trans-4-Hydroxy-L-proline [inside] (rxn59168)